Operon: dnaAN-recF (SMP0002239, PW002307)

Organism: Escherichia coli
Category: Protein Pathway / Gene Regulatory; Cellular Response

Summary:
The dnaAN-recF operon in E. coli contains three genes that encode proteins involved in DNA repair and replication. The operon can be activated by the binding of HTH-type transcriptional regulator ArgP, which can bind upstream or downstream of the promoter, allowing for transcription activation. The operon can also be controlled to the binding of the chromosomal replication indicator protein DnaA complexed with ATP, which can either inhibit or activate transcription of the operon depending on the number of DnaA-ATP complexes bound. When cells have grown, DnaA is produced and can accumulate, leading to more availability in the cell to bind to the operon binding sites. When enough is bound, it unwinds the DNA, allowing helicases to bind, promoting transcription of the operon. The first gene, dnaA, encodes the chromosomal replication initiator protein DnaA, which acts on this operon, as well as several others involved in DNA replication within the cell. The second gene, dnaN, encodes the DNA polymerase III subunit beta, also known as the beta sliding clamp. This protein clamps DNA polymerase III onto the DNA, allowing it to act along the length of the DNA. The final gene in the operon, recF, encodes the DNA replication and repair protein RecF, a protein required for DNA replication, as well as recombination.

Proteins:
DNA-directed RNA polymerase subunit beta (rpoB, P0A8V2); DNA-directed RNA polymerase subunit beta' (rpoC, P0A8T7); HTH-type transcriptional regulator ArgP (argP, P0A8S1); RNA polymerase, sigma 70 (sigma D) factor (rpoD, P00579); DNA-directed RNA polymerase subunit alpha (rpoA, P0A7Z4)

Steps:
1. RNA polymerase sigma 70 (rpoC, rpoB, rpoA, rpoD) => RNA polymerase sigma 70 (rpoC, rpoB, rpoA, rpoD) (the change is not specified)
2. RNA polymerase sigma 70 (rpoC, rpoB, rpoA, rpoD) => Promoter + RNA polymerase sigma 70 (rpoC, rpoB, rpoA, rpoD)
3. 2 HTH-type transcriptional regulator ArgP (argP) => ArgP DNA-binding transcriptional activator (argP)

References:
PMID 23092251, PMID 1883890, PMID 6234204, PMID 21890697, PMID 8045420, PMID 8995231, PMID 9254708, PMID 8825783, PMID 6329723, PMID 2558436, PMID 2841344, PMID 3527871, PMID 2034653, PMID 9278503, PMID 16738553